Dietary Fats (part 6 of 22)
Rattus norvegicus, Comparative Toxicogenomics Database, MeSH D004041

- Gallic Acid inhibits the reaction [[Streptozocin co-treated with Dietary Fats] results in increased expression of IL6 protein] (PMID 26341651)
- gamma-sitosterol inhibits the reaction [[Dietary Fats co-treated with Sucrose] results in increased expression of IL6 protein] (PMID 39986364)
- Glyburide inhibits the reaction [[Dietary Sugars co-treated with Dietary Fats co-treated with Streptozocin] results in increased expression of IL6 protein] (PMID 36510688)
- hesperetin inhibits the reaction [[Streptozocin co-treated with Dietary Fats] results in increased expression of IL6 protein] (PMID 34922902)
- hugan qingzhi inhibits the reaction [Dietary Fats results in increased expression of IL6 protein] (PMID 38216941)
- icariin inhibits the reaction [Dietary Fats results in increased expression of IL6 protein] (PMID 37888945)
- Isoproterenol promotes the reaction [Dietary Fats results in increased expression of IL6 mRNA] (PMID 32329363)
- [Lead co-treated with Dietary Fats] results in increased expression of IL6 mRNA (PMID 37244597)
- Lead promotes the reaction [Dietary Fats results in increased expression of IL6 mRNA] (PMID 37244597)
- Metformin inhibits the reaction [[Dietary Fats co-treated with Sucrose] results in increased expression of IL6 protein] (PMID 39986364)
- Metformin inhibits the reaction [[Streptozocin co-treated with Dietary Fats] results in increased expression of IL6 protein] (PMID 35085591)
- Permethrin promotes the reaction [Dietary Fats results in increased expression of IL6 protein] (PMID 34224971)
- Plant Extracts inhibits the reaction [[Streptozocin co-treated with Dietary Fats] results in increased expression of IL6 protein] (PMID 34922902)
- Polyphenols inhibits the reaction [Dietary Fats results in increased expression of IL6 protein] (PMID 22715380)
- Quercetin inhibits the reaction [Dietary Fats promotes the reaction [Ceruletide results in increased expression of IL6 mRNA]] (PMID 26873426)
- Quercetin inhibits the reaction [[Streptozocin co-treated with Dietary Fats] results in increased expression of IL6 protein] (PMID 34922902)
- SB 269970 inhibits the reaction [4-(2-methylthiophenyl)-N-(1,2,3,4-tetrahydronaphthalen-1-yl)-1-piperazinehexanamide inhibits the reaction [Dietary Fats promotes the reaction [Isoproterenol results in increased expression of IL6 mRNA]]] (PMID 32329363)
- SB 269970 inhibits the reaction [4-(2-methylthiophenyl)-N-(1,2,3,4-tetrahydronaphthalen-1-yl)-1-piperazinehexanamide inhibits the reaction [Isoproterenol promotes the reaction [Dietary Fats results in increased expression of IL6 mRNA]]] (PMID 32329363)
- SB 269970 inhibits the reaction [Dietary Fats promotes the reaction [Isoproterenol results in increased expression of IL6 mRNA]] (PMID 32329363)
- SB 269970 inhibits the reaction [Isoproterenol promotes the reaction [Dietary Fats results in increased expression of IL6 mRNA]] (PMID 32329363)
- [Streptozocin co-treated with Dietary Fats] results in increased expression of IL6 protein (PMID 24877639, 26341651, 34922902)
- Taohong Siwu decoction II inhibits the reaction [[Dietary Fats co-treated with Ergocalciferols] results in increased expression of IL6 protein] (PMID 38213245)
- [4-(3-(2-propyl-3-hydroxy-4-acetyl)phenoxy)propyloxyphenoxy acetic acid co-treated with Dietary Fats] results in increased expression of INS1 protein (PMID 17418807)
- allyl isothiocyanate inhibits the reaction [Dietary Fats results in increased expression of INS1 protein] (PMID 30927557)
- allyl isothiocyanate inhibits the reaction [Streptozocin promotes the reaction [Dietary Fats results in increased expression of INS1 protein]] (PMID 30927557)
- argan oil inhibits the reaction [Dietary Fats results in increased expression of INS1 protein] (PMID 25694362)
- bisacurone inhibits the reaction [[Dietary Sugars co-treated with Dietary Fats co-treated with Streptozocin] results in decreased expression of INS1 protein] (PMID 36510688)
- bisphenol A promotes the reaction [Dietary Fats results in increased expression of INS1 protein] (PMID 25112833)
- Carnitine inhibits the reaction [[Dietary Fats co-treated with Fructose] results in increased secretion of INS1 protein] (PMID 30256492)
- caryophyllene inhibits the reaction [[Dietary Fats co-treated with Fructose] results in increased expression of INS1 protein] (PMID 30343038)
- Catechin inhibits the reaction [Dietary Fats results in increased expression of INS1 protein] (PMID 23365609)
- Celecoxib inhibits the reaction [Dietary Fats results in increased expression of INS1] (PMID 20039930)
- Celecoxib inhibits the reaction [Dietary Fats results in increased expression of INS1 protein] (PMID 19247274)
- chebulagic acid inhibits the reaction [[Streptozocin co-treated with Dietary Fats] results in decreased expression of INS1 protein] (PMID 34470562)
- [dapagliflozin co-treated with Atorvastatin] inhibits the reaction [[Dietary Fats co-treated with Fructose] results in increased expression of INS1 protein] (PMID 34939712)
- dapagliflozin inhibits the reaction [[Dietary Fats co-treated with Fructose] results in increased expression of INS1 protein] (PMID 34939712)
- dapagliflozin inhibits the reaction [Dietary Fats results in increased expression of INS1 protein] (PMID 28807765)
- dapagliflozin promotes the reaction [Vildagliptin inhibits the reaction [Dietary Fats results in increased expression of INS1 protein]] (PMID 28807765)
- Diazinon inhibits the reaction [Dietary Fats results in increased expression of INS1 protein] (PMID 30359674)
- Dietary Fats affects the reaction [INS1 protein results in increased secretion of Lactic Acid] (PMID 21394550)
- Dietary Fats affects the reaction [INS1 protein results in increased uptake of Glucose] (PMID 21394550)
- [Dietary Fats co-treated with Dietary Sucrose] results in increased expression of INS1 protein (PMID 22648174)
- [Dietary Fats co-treated with Fructose] results in increased expression of INS1 protein (PMID 30343038, 34939712)
- [Dietary Fats co-treated with Fructose] results in increased secretion of INS1 protein (PMID 30256492)
- [Dietary Fats co-treated with Streptozocin] results in decreased expression of INS1 protein (PMID 35702883, 36169646)
- [Dietary Fats co-treated with Streptozocin] results in decreased secretion of INS1 protein (PMID 27488359)
- [Dietary Fats co-treated with Streptozocin] results in increased secretion of INS1 protein (PMID 29614383)
- [Dietary Fats co-treated with Sucrose] affects the expression of INS1 protein (PMID 24338341)
- [Dietary Fats co-treated with Sucrose] results in increased expression of INS1 protein (PMID 39986364)
- Dietary Fats inhibits the reaction [Glucose results in increased secretion of INS1 protein] (PMID 25228148)
- Dietary Fats inhibits the reaction [INS1 protein results in increased localization of SLC2A4 protein] (PMID 22571876)
- Dietary Fats promotes the reaction [2,2',4,4'-tetrabromodiphenyl ether results in increased secretion of INS1 protein] (PMID 28300557)
- Dietary Fats promotes the reaction [bisphenol A results in increased expression of INS1 protein] (PMID 25112833)
- [Dietary Sugars co-treated with Dietary Fats co-treated with Streptozocin] results in decreased expression of INS1 protein (PMID 36510688)
- Diosgenin inhibits the reaction [[Streptozocin co-treated with Dietary Fats] results in decreased expression of INS1 protein] (PMID 24001619)
- Fatty Acids, Omega-3 inhibits the reaction [[Dietary Fats co-treated with Fructose] results in increased secretion of INS1 protein] (PMID 30256492)
- Ficusin inhibits the reaction [[Streptozocin co-treated with Dietary Fats] results in increased expression of INS1 protein] (PMID 27350165)
- [Fructose co-treated with Dietary Fats] results in increased expression of INS1 protein (PMID 32259528)
- gamma-sitosterol inhibits the reaction [[Dietary Fats co-treated with Sucrose] results in increased expression of INS1 protein] (PMID 39986364)
- ginsenoside Re inhibits the reaction [Dietary Fats inhibits the reaction [INS1 protein results in increased localization of SLC2A4 protein]] (PMID 22571876)
- Glyburide inhibits the reaction [[Dietary Sugars co-treated with Dietary Fats co-treated with Streptozocin] results in decreased expression of INS1 protein] (PMID 36510688)
- iodopravadoline inhibits the reaction [caryophyllene inhibits the reaction [[Dietary Fats co-treated with Fructose] results in increased expression of INS1 protein]] (PMID 30343038)
- Metformin inhibits the reaction [[Dietary Fats co-treated with Fructose] results in increased secretion of INS1 protein] (PMID 30256492)
- morin analog inhibits the reaction [[Streptozocin co-treated with Dietary Fats] results in decreased expression of INS1 protein] (PMID 24854284)
- nerolidol inhibits the reaction [[Dietary Fats co-treated with Streptozocin] results in decreased expression of INS1 protein] (PMID 36169646)
- nimesulide inhibits the reaction [Dietary Fats results in increased expression of INS1] (PMID 20039930)
- nimesulide inhibits the reaction [Dietary Fats results in increased expression of INS1 protein] (PMID 19247274)
- Orlistat inhibits the reaction [Dietary Fats results in increased expression of INS1 protein] (PMID 25087745)
- Pioglitazone inhibits the reaction [[Streptozocin co-treated with Dietary Fats] results in increased expression of INS1 protein] (PMID 27350165)
- piperine inhibits the reaction [Dietary Fats results in increased expression of INS1 protein] (PMID 25087745)
- Plant Extracts inhibits the reaction [[Dietary Fats co-treated with Streptozocin] results in increased secretion of INS1 protein] (PMID 29614383)
- Plant Extracts inhibits the reaction [Dietary Fats results in increased expression of INS1 protein] (PMID 23365609)
- Polyphenols inhibits the reaction [Dietary Fats results in decreased expression of INS1 mRNA] (PMID 22715380)
- Quercetin affects the reaction [[Dietary Fats co-treated with Sucrose] affects the expression of INS1 protein] (PMID 24338341)
- repaglinide analog affects the reaction [[Dietary Fats co-treated with Streptozocin] results in decreased expression of INS1 protein] (PMID 35702883)
- repaglinide inhibits the reaction [[Dietary Fats co-treated with Streptozocin] results in decreased expression of INS1 protein] (PMID 35702883)
- Resveratrol inhibits the reaction [Dietary Fats inhibits the reaction [Glucose results in increased secretion of INS1 protein]] (PMID 25228148)
- Resveratrol inhibits the reaction [Dietary Fats results in increased secretion of INS1 protein] (PMID 25228148)
- Rosiglitazone inhibits the reaction [Dietary Fats results in increased expression of INS1 protein] (PMID 29441829)
- Rosiglitazone promotes the reaction [Streptozocin inhibits the reaction [Dietary Fats results in increased expression of INS1 protein]] (PMID 29441829)
- [Streptozocin co-treated with Dietary Fats] results in decreased expression of INS1 protein (PMID 24001619, 24854284, 34470562)
- [Streptozocin co-treated with Dietary Fats] results in increased expression of INS1 protein (PMID 27350165)
- Streptozocin inhibits the reaction [Dietary Fats results in increased expression of INS1 protein] (PMID 29441829)
- Streptozocin promotes the reaction [Dietary Fats results in increased expression of INS1 protein] (PMID 30927557)
- Thioctic Acid inhibits the reaction [Dietary Fats results in increased expression of INS1 protein] (PMID 21461750)
- Vildagliptin inhibits the reaction [Dietary Fats results in increased expression of INS1 protein] (PMID 28807765)
- Warfarin inhibits the reaction [[Dietary Fats co-treated with Streptozocin] results in decreased secretion of INS1 protein] (PMID 27488359)
- Zinc Compounds inhibits the reaction [[Streptozocin co-treated with Dietary Fats] results in decreased expression of INS1 protein] (PMID 24854284)
- bisphenol A promotes the reaction [Dietary Fats results in decreased phosphorylation of INSR protein] (PMID 25112833)
- Butter inhibits the reaction [Dietary Fats results in decreased expression of INSR mRNA] (PMID 24450870)
- [dapagliflozin co-treated with Vildagliptin] inhibits the reaction [Dietary Fats results in decreased phosphorylation of INSR protein] (PMID 28807765)
- dapagliflozin inhibits the reaction [Dietary Fats results in decreased phosphorylation of INSR protein] (PMID 28807765)
- [Dietary Fats co-treated with Streptozocin co-treated with Ovalbumin] results in decreased expression of INSR mRNA (PMID 36547818)
- [Dietary Fats co-treated with Streptozocin co-treated with Ovalbumin] results in decreased expression of INSR protein (PMID 36547818)
- [Dietary Fats co-treated with Streptozocin co-treated with Quercetin] affects the expression of INSR mRNA (PMID 21439094)
- [Dietary Fats co-treated with Streptozocin] results in decreased expression of INSR mRNA (PMID 29614383)
- [Dietary Fats co-treated with Streptozocin] results in decreased expression of INSR protein (PMID 29614383)
- Dietary Fats promotes the reaction [bisphenol A results in decreased phosphorylation of INSR protein] (PMID 25112833)
- Margarine inhibits the reaction [Dietary Fats results in decreased expression of INSR mRNA] (PMID 24450870)
- Metformin promotes the reaction [[Dietary Fats co-treated with Streptozocin co-treated with Ovalbumin] results in decreased expression of INSR mRNA] (PMID 36547818)
- Metformin promotes the reaction [[Dietary Fats co-treated with Streptozocin co-treated with Ovalbumin] results in decreased expression of INSR protein] (PMID 36547818)
- Olive Oil inhibits the reaction [Dietary Fats results in decreased expression of INSR mRNA] (PMID 24450870)
- Plant Extracts inhibits the reaction [[Dietary Fats co-treated with Streptozocin] results in decreased expression of INSR mRNA] (PMID 29614383)
- Plant Extracts inhibits the reaction [[Dietary Fats co-treated with Streptozocin] results in decreased expression of INSR protein] (PMID 29614383)
- Vildagliptin inhibits the reaction [Dietary Fats results in decreased phosphorylation of INSR protein] (PMID 28807765)
- [Dietary Fats co-treated with Streptozocin] results in decreased expression of IRS1 protein (PMID 36169646)
- nerolidol inhibits the reaction [[Dietary Fats co-treated with Streptozocin] results in decreased expression of IRS1 protein] (PMID 36169646)
- [Dietary Fats co-treated with Ethanol] results in increased expression of IRS2 mRNA (PMID 24275070)
- [Dichlorodiphenyl Dichloroethylene co-treated with Dietary Fats] results in increased expression of ISL1 mRNA (PMID 28572628)
- Dietary Fats promotes the reaction [Sevoflurane results in increased expression of ITGAM protein] (PMID 35174938)
- [Cholecalciferol co-treated with Dietary Fats co-treated with Particulate Matter] results in increased expression of JAG1 mRNA (PMID 36603807)
- [Cholecalciferol co-treated with Dietary Fats co-treated with Particulate Matter] results in increased expression of JAG1 protein (PMID 36603807)
- [Cholecalciferol co-treated with Dietary Fats co-treated with Particulate Matter] results in increased expression of JAG2 mRNA (PMID 36603807)
- [Cholecalciferol co-treated with Dietary Fats co-treated with Particulate Matter] results in increased expression of JAG2 protein (PMID 36603807)
- dapagliflozin inhibits the reaction [[Dietary Fats co-treated with Streptozocin] results in decreased phosphorylation of JAK2 protein] (PMID 34391751)
- [Dietary Fats co-treated with Diethylhexyl Phthalate] promotes the reaction [JAK2 protein binds to STAT5A protein] (PMID 31732953)
- [Dietary Fats co-treated with Diethylhexyl Phthalate] promotes the reaction [JAK2 protein binds to STAT5B protein] (PMID 31732953)
- [Dietary Fats co-treated with Streptozocin] results in decreased phosphorylation of JAK2 protein (PMID 34391751)
- [Diethylhexyl Phthalate co-treated with Dietary Fats] affects the expression of JAK2 mRNA (PMID 31732953)
- [2-amino-1-methyl-6-phenylimidazo(4,5-b)pyridine co-treated with Dietary Fats] results in increased expression of JUN mRNA (PMID 18283038)
- bisacurone inhibits the reaction [[Dietary Sugars co-treated with Dietary Fats co-treated with Streptozocin] results in increased expression of KEAP1 mRNA] (PMID 36510688)
- [Dietary Sugars co-treated with Dietary Fats co-treated with Streptozocin] results in increased expression of KEAP1 mRNA (PMID 36510688)
- Fish Oils inhibits the reaction [Dietary Fats results in increased expression of KEAP1 protein] (PMID 23551926)
- Glyburide inhibits the reaction [[Dietary Sugars co-treated with Dietary Fats co-treated with Streptozocin] results in increased expression of KEAP1 mRNA] (PMID 36510688)
- Resveratrol inhibits the reaction [Dietary Fats results in increased expression of KEAP1 protein] (PMID 23551926)
- [Dietary Fats co-treated with Cholesterol, Dietary co-treated with cyanoginosin LR] results in increased expression of KITLG mRNA (PMID 34740672)
- [2-amino-1-methyl-6-phenylimidazo(4,5-b)pyridine co-treated with Dietary Fats] results in decreased expression of KLF10 mRNA (PMID 12097258)
- [Dietary Fats co-treated with Dietary Sucrose] results in increased expression of KLF10 mRNA (PMID 29056104)
- Rosiglitazone inhibits the reaction [Dietary Fats results in increased expression of KLF6 mRNA] (PMID 17903364)
- [Carbamazepine affects the susceptibility to [Dietary Fats co-treated with Streptozocin]] which results in decreased expression of LAMP1 mRNA (PMID 35786680)
- [[Dietary Fats co-treated with Carbamazepine] affects the susceptibility to Streptozocin] which results in decreased expression of LAMP1 mRNA (PMID 35786680)
- [Dietary Fats co-treated with Streptozocin co-treated with Carbamazepine] results in decreased expression of LAMP1 mRNA (PMID 35786680)
- [[Streptozocin co-treated with Carbamazepine] affects the susceptibility to Dietary Fats] which results in decreased expression of LAMP1 mRNA (PMID 35786680)
- [Carbamazepine affects the susceptibility to [Dietary Fats co-treated with Streptozocin]] which results in decreased expression of LAMP2 mRNA (PMID 35786680)
- [[Dietary Fats co-treated with Carbamazepine] affects the susceptibility to Streptozocin] which results in decreased expression of LAMP2 mRNA (PMID 35786680)
- [Dietary Fats co-treated with Streptozocin co-treated with Carbamazepine] results in decreased expression of LAMP2 mRNA (PMID 35786680)
- Phenobarbital promotes the reaction [Dietary Fats results in decreased expression of LAMP2 mRNA] (PMID 36657701)
- [[Streptozocin co-treated with Carbamazepine] affects the susceptibility to Dietary Fats] which results in decreased expression of LAMP2 mRNA (PMID 35786680)
- [[gluconic acid results in increased abundance of Magnesium] co-treated with [Sodium Selenite results in increased abundance of Selenium]] inhibits the reaction [Dietary Fats results in decreased expression of LCAT mRNA] (PMID 30031400)
- Orlistat inhibits the reaction [Dietary Fats results in decreased expression of LCAT protein] (PMID 25087745)
- piperine inhibits the reaction [Dietary Fats results in decreased expression of LCAT protein] (PMID 25087745)
- agomelatine inhibits the reaction [Dietary Fats results in increased expression of LCN2 protein] (PMID 34081941)
- Atorvastatin inhibits the reaction [[Fructose co-treated with Dietary Fats] results in increased expression of LCN2 protein] (PMID 32259528)
- [dapagliflozin co-treated with Atorvastatin] inhibits the reaction [[Fructose co-treated with Dietary Fats] results in increased expression of LCN2 protein] (PMID 32259528)
- dapagliflozin inhibits the reaction [[Fructose co-treated with Dietary Fats] results in increased expression of LCN2 protein] (PMID 32259528)
- [Fructose co-treated with Dietary Fats] results in increased expression of LCN2 protein (PMID 32259528)
- Vildagliptin inhibits the reaction [Dietary Fats results in increased expression of LCN2 protein] (PMID 34081941)
- Atorvastatin inhibits the reaction [Dietary Fats results in decreased expression of LDLR mRNA] (PMID 32048413)
- [Caffeine co-treated with Dietary Fats] results in decreased expression of LDLR mRNA (PMID 29800656)
- Caffeine promotes the reaction [Dietary Fats results in decreased expression of LDLR mRNA] (PMID 29800656)
- [Cholecalciferol co-treated with Dietary Fats co-treated with Particulate Matter] results in increased expression of LDLR mRNA (PMID 36603807)
- Resveratrol inhibits the reaction [[Sucrose co-treated with Dietary Fats] results in decreased expression of LDLR mRNA] (PMID 23127599)
- Resveratrol inhibits the reaction [[Sucrose co-treated with Dietary Fats] results in decreased expression of LDLR protein] (PMID 23127599)
- [Sucrose co-treated with Dietary Fats] results in decreased expression of LDLR mRNA (PMID 23127599)
- [Sucrose co-treated with Dietary Fats] results in decreased expression of LDLR protein (PMID 23127599)
- apple polyphenol extract inhibits the reaction [[Dietary Sucrose co-treated with Dietary Fats] results in increased expression of LEP mRNA] (PMID 23529981)
- apple polyphenol extract inhibits the reaction [[Dietary Sucrose co-treated with Dietary Fats] results in increased methylation of LEP promoter] (PMID 23529981)
- Boron inhibits the reaction [Dietary Fats results in increased expression of LEP mRNA] (PMID 36419211)
- Capsaicin inhibits the reaction [Dietary Fats results in decreased expression of LEP mRNA] (PMID 20359164)
- Catechin inhibits the reaction [Dietary Fats results in increased expression of LEP protein] (PMID 23365609)
- [Dietary Fats co-treated with Dietary Sucrose] results in increased expression of LEP mRNA (PMID 22738222)
- [Dietary Sucrose co-treated with Dietary Fats] results in increased expression of LEP mRNA (PMID 23529981)
- [Dietary Sucrose co-treated with Dietary Fats] results in increased methylation of LEP promoter (PMID 23529981)
- [Diethylhexyl Phthalate co-treated with Dietary Fats] affects the secretion of LEP protein (PMID 31262386)
- [Diethylhexyl Phthalate co-treated with Dietary Fats] results in increased expression of LEP mRNA (PMID 33166671)
- [Diethylhexyl Phthalate co-treated with Dietary Fats] results in increased expression of LEP protein (PMID 33166671)
- Margarine inhibits the reaction [Dietary Fats results in increased secretion of LEP protein] (PMID 23038630)
- morin analog inhibits the reaction [[Streptozocin co-treated with Dietary Fats] results in increased expression of LEP protein] (PMID 24854284)
- [Olive Oil co-treated with Dietary Fats] results in increased secretion of LEP protein (PMID 23038630)
- Orlistat inhibits the reaction [Dietary Fats results in increased expression of LEP protein] (PMID 25087745)
- [perfluorohexanesulfonic acid co-treated with Dietary Fats] results in increased expression of LEP protein (PMID 34464680)
- perfluorohexanesulfonic acid inhibits the reaction [Dietary Fats results in increased expression of LEP protein] (PMID 34464680)
- [perfluorooctane sulfonic acid co-treated with Dietary Fats] results in increased expression of LEP protein (PMID 34464680)
- [perfluorooctane sulfonic acid co-treated with perfluorooctanoic acid co-treated with perfluorohexanesulfonic acid co-treated with Dietary Fats] results in increased expression of LEP protein (PMID 34464680)
- [perfluorooctane sulfonic acid co-treated with perfluorooctanoic acid co-treated with perfluorohexanesulfonic acid] promotes the reaction [Dietary Fats results in increased expression of LEP protein] (PMID 34464680)
- perfluorooctane sulfonic acid inhibits the reaction [Dietary Fats results in increased expression of LEP protein] (PMID 34464680)
- perfluorooctanoic acid affects the reaction [Dietary Fats results in increased expression of LEP protein] (PMID 34464680)
- [perfluorooctanoic acid co-treated with Dietary Fats] results in increased expression of LEP protein (PMID 34464680)
- [perfluorooctanoic acid co-treated with perfluorooctane sulfonic acid co-treated with perfluorohexanesulfonic acid] inhibits the reaction [Dietary Fats results in increased expression of LEP protein] (PMID 34464680)
- piperine inhibits the reaction [Dietary Fats results in increased expression of LEP protein] (PMID 25087745)
- Plant Extracts inhibits the reaction [Dietary Fats results in increased expression of LEP protein] (PMID 23365609)
- Quercetin inhibits the reaction [Dietary Fats results in increased expression of LEP protein] (PMID 24622831)
- [Streptozocin co-treated with Dietary Fats] results in increased expression of LEP protein (PMID 24854284)
- Vitamin E inhibits the reaction [Dietary Fats results in decreased expression of LEP mRNA] (PMID 20404018)
- Vitamin E inhibits the reaction [Dietary Fats results in decreased expression of LEP protein] (PMID 20404018)
- Zinc Compounds inhibits the reaction [[Streptozocin co-treated with Dietary Fats] results in increased expression of LEP protein] (PMID 24854284)
- [LEPR gene mutant form co-treated with Dietary Fats] results in decreased expression of SLCO1A1 mRNA (PMID 24384915)
- Dietary Fats inhibits the reaction [Chlorpyrifos results in decreased secretion of LHB protein] (PMID 31400786)
- Catechin inhibits the reaction [Dietary Fats results in decreased expression of LIPE mRNA] (PMID 23365609)
- Plant Extracts inhibits the reaction [Dietary Fats results in decreased expression of LIPE mRNA] (PMID 23365609)
- polyphyllin I inhibits the reaction [Dietary Fats results in decreased expression of LIPE mRNA] (PMID 36120828)
- polyphyllin I inhibits the reaction [Dietary Fats results in decreased expression of LIPE protein] (PMID 36120828)
- Catechin inhibits the reaction [Dietary Fats results in increased expression of LPL mRNA] (PMID 23365609)
- Dietary Fats inhibits the reaction [Phenobarbital results in increased expression of LPL mRNA] (PMID 36657701)
- Orlistat inhibits the reaction [Dietary Fats results in decreased expression of LPL protein] (PMID 25087745)
- Phosphocreatine inhibits the reaction [Dietary Fats results in decreased activity of LPL protein] (PMID 37648050)
- piperine inhibits the reaction [Dietary Fats results in decreased expression of LPL protein] (PMID 25087745)
- Plant Extracts inhibits the reaction [Dietary Fats results in increased expression of LPL mRNA] (PMID 23365609)
- bisphenol A promotes the reaction [Dietary Fats results in increased activity of LPO protein] (PMID 35945320)
- [Dietary Fats co-treated with Streptozocin co-treated with Carbamazepine] results in increased expression of MAP1LC3A protein (PMID 35786680)
- [dapagliflozin co-treated with Atorvastatin] inhibits the reaction [[Dietary Fats co-treated with Fructose] results in increased lipidation of MAP1LC3B protein] (PMID 34939712)
- [Dietary Fats co-treated with Fructose] results in increased lipidation of MAP1LC3B protein (PMID 34939712)
- [[Streptozocin co-treated with Carbamazepine] affects the susceptibility to Dietary Fats] which results in decreased expression of MAP1LC3B mRNA (PMID 35786680)
- mirdametinib inhibits the reaction [polyphyllin I inhibits the reaction [Dietary Fats results in decreased expression of MAP2K1 protein]] (PMID 36120828)
- polyphyllin I inhibits the reaction [Dietary Fats results in decreased expression of MAP2K1 protein] (PMID 36120828)
- mirdametinib inhibits the reaction [polyphyllin I inhibits the reaction [Dietary Fats results in decreased expression of MAP2K2 protein]] (PMID 36120828)
- polyphyllin I inhibits the reaction [Dietary Fats results in decreased expression of MAP2K2 protein] (PMID 36120828)
- [Dietary Fats co-treated with Diethylnitrosamine] results in increased phosphorylation of MAPK1 protein (PMID 19004024)
- icariin inhibits the reaction [Dietary Fats results in increased phosphorylation of MAPK1 protein] (PMID 37888945)
- Lycopene inhibits the reaction [[Dietary Fats co-treated with Diethylnitrosamine] results in increased phosphorylation of MAPK1 protein] (PMID 19551842)
- mirdametinib inhibits the reaction [polyphyllin I inhibits the reaction [Dietary Fats results in decreased expression of MAPK1 protein]] (PMID 36120828)
- Plant Extracts inhibits the reaction [[Dietary Fats co-treated with Diethylnitrosamine] results in increased phosphorylation of MAPK1 protein] (PMID 19551842)
- polyphyllin I inhibits the reaction [Dietary Fats results in decreased phosphorylation of MAPK1 protein] (PMID 36120828)
- [Dietary Fats co-treated with Diethylnitrosamine] results in increased phosphorylation of MAPK3 protein (PMID 19004024, 19551842)
- icariin inhibits the reaction [Dietary Fats results in increased phosphorylation of MAPK3 protein] (PMID 37888945)
- mirdametinib inhibits the reaction [polyphyllin I inhibits the reaction [Dietary Fats results in decreased expression of MAPK3 protein]] (PMID 36120828)
- polyphyllin I inhibits the reaction [Dietary Fats results in decreased phosphorylation of MAPK3 protein] (PMID 36120828)
- [Dietary Fats co-treated with Cholesterol] results in increased expression of MAPT protein modified form (PMID 30695686)
- Selenium inhibits the reaction [[Dietary Fats co-treated with Cholesterol] results in increased expression of MAPT protein modified form] (PMID 30695686)
- [Dietary Fats co-treated with bisphenol A] results in decreased expression of MBD3 (PMID 34684636)
- [Dietary Fats co-treated with bisphenol A] results in decreased expression of MC4R mRNA (PMID 35945320)
- [Dietary Fats co-treated with bisphenol A] results in decreased expression of MC4R protein (PMID 35945320)
- Capsaicin inhibits the reaction [Dietary Fats results in decreased expression of MDH1 protein] (PMID 20359164)
- [Dietary Fats co-treated with Dietary Sucrose] results in decreased expression of MGLL mRNA (PMID 22648174)
- [Dietary Fats co-treated with Dietary Sugars] results in increased expression of MIF protein (PMID 33729641)
- [Dietary Fats co-treated with Dust] affects the expression of MIR122 mRNA (PMID 34745924)
- Gallic Acid affects the reaction [[Dietary Fats co-treated with Dust] affects the expression of MIR122 mRNA] (PMID 34745924)
